Compound: 16-Ketoestrone
KEGG compound C14441
Also called: 3-Hydroxy-1,3,5(10)-estratriene-16,17-dione

Properties
Formula: C18H20O3
Exact mass: 284.1412
Mol weight: 284.3496

Classification
Lipids > ST  Sterol lipids > ST02 Steroids > ST0201 C18 steroids (estrogens) and derivatives

Cross-references
CAS: 1228-73-5
PubChem: 17395441
ChEBI: 34166
LIPIDMAPS: LMST02010048
NIKKAJI: J2.292.550D
